Synthesis, secretion, and inactivation of Glucagon-like Peptide-1 (GLP-1)

Organism: Homo sapiens
Source: Reactome R-HSA-381771; GO: glucagon processing (GO:0120116)

In L cells of the intestine the transcription factors TCF-4 (TCF7L2) and Beta-catenin form a heterodimer and bind the G2 enhancer of the Proglucagon gene GCG,activating its transcription to yield Proglucagon mRNA and, following translation, Proglucagon protein. The prohormone convertase PC1 present in the secretory granules of L cells cleaves Proglucagon at two sites to yield mostly Glucagon-like Peptide-1 (7-36) with a small amount of Glucagon-like Peptide-1 (7-37). Glucagon-like Peptide-1 (7-36 and 7-37) (GLP-1) is secreted into the bloodstream in response to glucose, fatty acids, insulin, leptin, gastrin-releasing peptide, cholinergic transmitters, beta-adrenergic transmitters, and peptidergic transmitters. The half-life of GLP-1 in the bloodstream is determined by Dipeptidyl Peptidase IV, which cleaves 2 amino acids at the amino terminus of GLP-1, rendering it biologically inactive.
PMID: 17928588, 17263764, 11564718, 17498508, 19074620, 1499644

Parent pathway: Incretin synthesis, secretion, and inactivation

Steps, following the curated links (steps without a link are placed after those that make their inputs):

Step 1. Synthesis of Preproglucagon in intestinal L cells
Equation: GCG gene [nucleoplasm] → GCG(1-180) [endoplasmic reticulum lumen]
Activators (+): CDX2 [nucleoplasm] | PAX6 [nucleoplasm] | hTCF-4:Beta-catenin [nucleoplasm]
TCF-4 and Beta-Catenin form a heterodimer that bind the G2 element of the promoter of the Proglucagon (GCG) gene in L2 cells of the intestine. CDX-2 binds an AT-rich sequence in the G1 enhancer element of the GCG promoter. Transcription of the GCG gene is enhanced by cAMP, calcium, and insulin and the Beta-Catenin:TCF-4 binding region of the promoter is necessary for this regulation. It is therefore postulated that the Wnt signaling pathway (Beta-Catenin) crosstalks with the cAMP-PKA pathway and/or the cAMP-EPAC pathway.
Beta-catenin:TCF-4 bound at the promoter of the GCG gene recruits RNA polymerase II. This regulation is inferred from experiments in mouse and rat cells.
Where:
  hTCF-4:Beta-catenin = complex of hTCF-4, Beta-catenin
  hTCF-4 = any of TCF7L2
  Beta-catenin = any of CTNNB1
PMID: 11564718, 12540594, 12810581, 16219666, 3841689, 1499644, 16728727
Followed by: step 2

Step 2. Signal peptidase hydrolyzes preproGLP-1 to proGLP-1
Equation: GCG(1-180) → GCG(21-180)
Takes place in: endoplasmic reticulum lumen
Catalysed by: Signal Peptidase [endoplasmic reticulum membrane], serine-type endopeptidase activity (EC 3.4.21.-)
The GCG (Proglucagon) mRNA is translated by ribosomes at the outer surface of the rough endoplasmic reticulum. The nascent peptide enters the endoplasmic reticulum through the translocon complex and the signal peptide is cleaved by the signal peptidase.
Where:
  Signal Peptidase = complex of SPCS2, SEC11A, SPCS1, SPCS3, SEC11C
Followed by: step 3

Step 3. Proglucagon translocates from the ER Lumen to secretory granules
Equation: GCG(21-180) [endoplasmic reticulum lumen] → GCG(21-180) [secretory granule lumen]
Proglucagon transits from the lumen of the endoplasmic reticulum to secretory granules.
PMID: 3900195
Followed by: step 4

Step 4. PCSK1 hydrolyzes Proglucagon to Glucagon-like Peptide-1
Equation: GCG(21-180) → GLP-1
Takes place in: secretory granule lumen
Catalysed by: PC1:calcium cofactor, serine-type endopeptidase activity (EC 3.4.21.-)
In secretory granules of intestinal L cells, proglucagon is proteolytically cleaved by prohormone convertase 1 (PC1) at two sites to yield GLP-1 (7-36) or GLP-1 (7-37). In humans almost all circulating GLP-1 is GLP-1 (7-36) amidated at the C-terminus. Experiments in knockout mice have shown that PC1 is necessary for cleavage. Carboxypeptidase E and peptidylglycine alpha-amidating monooxygenase may be involved in trimming and amidating the C-terminus.
Where:
  GLP-1 = any of ArgN-GCG(98-127), GCG(98-128)
  ArgN-GCG(98-127): with L-arginine amide at 127
  PC1:calcium cofactor = complex of Ca2+, PCSK1
PMID: 12651102
Followed by: step 5

Step 5. Glucagon-like Peptide 1 is secreted from intestinal L cells
Equation: GLP-1 [secretory granule lumen] → mature GLP1 [extracellular region]
Activators (+): Gustducin [plasma membrane] | Glc [extracellular region] | GRP(24-50) [extracellular region] | LEP [extracellular region] | GPR120: Fatty Acid [plasma membrane] | FFAR1:fatty acid [plasma membrane] | GPR119:monoacylglycerol [plasma membrane] | AcCho [extracellular region]
Secretion of GLP-1 from intestinal L-cells is dependent on a rise in cytosolic calcium which, in turn, is stimulated by glucose (requires the GLUT2 glucose transporter), fatty acids (especially monounsaturated fatty acids, requires the GPR120 and GPR40 receptors), insulin, leptin, gastrin-releasing peptide, cholinergic transmitters (requires M1 and M2 muscarinic receptors), amino acids (requires mitogen activated protein kinase pathway), beta-adrenergic transmitters, and peptidergic transmitters. The exact mechanisms controlling secretion have not been elucidated.
The G-protein coupled receptor Alpha-Gustducin is present in human intestinal L cells. The sweet taste receptors TIR2 and TIR3 are also detectable. Experiments in mice lacking Alpha-Gustducin show that it is required for stimulation of GLP-1 secretion by glucose.
Where:
  mature GLP1 = any of ArgN-GCG(98-127), GCG(98-128)
  Gustducin = complex of GNAT3, GNG13, GNB1,3
  GNB1,3 = any of GNB1, GNB3
  Glc = D-glucopyranose
  GPR120: Fatty Acid = complex of FFAR4 ligands, FFAR4
  FFAR4 ligands = any of 11,14,17-eicosatrienoic acid, 8,11,14-Eicosatrienoic acid, ELDA, EPA, MYSA, Stearate, ALA, GLA, Pmoa, DTTA, DPA, DHA, PALM, OLEA
  11,14,17-eicosatrienoic acid = all-cis-icosa-11,14,17-trienoic acid
  8,11,14-Eicosatrienoic acid = all-cis-icosa-8,11,14-trienoic acid
  ELDA = elaidic acid
  EPA = all-cis-5,8,11,14,17-icosapentaenoate
  MYSA = tetradecanoic acid
  Stearate = magnesium distearate
  ALA = alpha-linolenic acid
  GLA = gamma-linolenic acid
  Pmoa = palmitoleic acid
  DTTA = all-cis-docosa-7,10,13,16-tetraenoic acid
  DPA = (7Z,10Z,13Z,16Z,19Z)-docosapentaenoate
  DHA = (4Z,7Z,10Z,13Z,16Z,19Z)-docosahexaenoate
  PALM = hexadecanoate
  OLEA = oleate
  FFAR1:fatty acid = complex of FFAR1, FFAR1 ligands
  FFAR1 ligands = any of PALM, pentadecanoate, OLEA, DDCX
  DDCX = dodecanoate
  GPR119:monoacylglycerol = complex of Ligands of GPR119, GPR119
  Ligands of GPR119 = any of 1-acyl LPC, oleoyl ethanolamide
  1-acyl LPC = 1-O-acyl-sn-glycero-3-phosphocholine(1+)
  AcCho = acetylcholine
PMID: 14719035, 11564718, 12540594, 19001044, 12810581, 18519800, 16219666, 15619630, 18202141, 17065399, 17681422
Followed by: step 6, step 7
Leads on, in another pathway, to: GLP1R binds GLP1 (in Glucagon-like Peptide-1 (GLP1) regulates insulin secretion)

Step 6. DPP4(1-766) hydrolyzes Glucagon-like Peptide-1 (GLP-1)
Equation: mature GLP1 → GLP-1 (Cleaved at N-terminus)
Takes place in: extracellular region
Catalysed by: DPP4(1-766) [plasma membrane], serine-type endopeptidase activity (EC 3.4.21.-)
Dipeptidyl Peptidase IV (DPP4) cleaves 2 amino acids from the N-terminus of GLP-1, inactivating it. DPP4 determines the half life of GLP-1 in the bloodstream. It is unknown if the soluble form of DPP4, the membrane-bound form, or both catalyze the cleavage of GLP-1.
Where:
  GLP-1 (Cleaved at N-terminus) = any of ArgN-GCG(100-127), GCG(100-128)
  ArgN-GCG(100-127): with L-arginine amide at 127
PMID: 14719797, 8798518, 15584901, 8100523

Step 7. DPP4(39-766) hydrolyzes Glucagon-like Peptide-1 (GLP-1)
Equation: mature GLP1 → GLP-1 (Cleaved at N-terminus)
Takes place in: extracellular region
Catalysed by: DPP4(39-766), serine-type endopeptidase activity (EC 3.4.21.-)
Dipeptidyl Peptidase IV (DPP4) cleaves 2 amino acids from the N-terminus of GLP-1, inactivating it. DPP4 determines the half life of GLP-1 in the bloodstream. It is unknown if the soluble form of DPP4, the membrane-bound form, or both catalyze the cleavage of GLP-1.
PMID: 14719797, 7883856, 8798518, 15584901, 8100523

Step 8. DPP4 binds DPP4 inhibitors
Equation: DPP4 inhibitors + DPP4(39-766) → DPP4:DPP4 inhibitors
Takes place in: extracellular region
Dipeptidyl peptidase-4 (DPP4) is a serine exopeptidase that cleaves X-proline or X-alanine dipeptides from the N-terminus of polypeptides. It is expressed on the surface of most cells but also in a soluble form in blood plasma. DPP4 can cleave a broad range of substrates including growth factors, chemokines, neuropeptides, and vasoactive peptides, with the cleaved products usually losing their biological activity. DPP4 plays a major role in glucose metabolism where it is responsible for the degradation of incretins such as glucagon-like peptide-1 (GLP-1) and glucose-dependent insulinotropic polypeptide (GIP, formerly called gastric inhibitory peptide). Incretins decrease blood sugar by increasing consumption of sugar by the body, mainly through stimulating insulin production in the pancreas, and by reducing the release of sugar from glucagon by the liver (Drucker 2006). Incretins secreted into the bloodstream are subject to rapid inactivation by DPP4 (Mentlein et al. 1993) thus inhibitors of this enzyme are therapeutic agents used to control type 2 diabetes mellitus (T2DM aka NIDDM). The inhibition of DPP4 increases levels of GLP-1, which inhibits glucagon production from pancreatic alpha cells and increases production of insulin from pancreatic beta cells.
DPP4 inhibitors ("gliptins") are a class of oral hypoglycemic agents used to treat T2DM (Deacon 2019). Their mechanism of action is to increase incretin levels which inhibit glucagon release, which in turn increases insulin secretion, decreases gastric emptying, and decreases blood glucose levels (Ahrén et al. 2002, Ahrén et al. 2004). The first gliptin, sitagliptin, was FDA-approved in 2006.
Where:
  DPP4 inhibitors = any of sitagliptin, vildagliptin, saxagliptin, linagliptin, gemigliptin, anagliptin, teneligliptin, alogliptin, trelagliptin, omarigliptin, evogliptin, gosogliptin
  sitagliptin = sitagliptin [Guide to Pharmacology:6286]
  vildagliptin = vildagliptin [Guide to Pharmacology:6310]
  saxagliptin = saxagliptin [Guide to Pharmacology:6316]
  linagliptin = linagliptin [Guide to Pharmacology:6318]
  gemigliptin = Gemigliptin [PubChem Compound:11953153]
  anagliptin = anagliptin [Guide to Pharmacology:11582]
  teneligliptin = teneligliptin [Guide to Pharmacology:9906]
  alogliptin = alogliptin [Guide to Pharmacology:6319]
  trelagliptin = Trelagliptin [PubChem Compound:15983988]
  omarigliptin = omarigliptin [Guide to Pharmacology:8402]
  evogliptin = evogliptin [PubChem Compound:25022354]
  gosogliptin = gosogliptin [Guide to Pharmacology:7413]
  DPP4:DPP4 inhibitors = complex of DPP4(39-766), DPP4 inhibitors
PMID: 30828317, 11978683, 15126524, 16517403, 8100523

Participating genes (21): CDX2, CTNNB1, DPP4, FFAR1, FFAR4, GCG, GNAT3, GNB1, GNB3, GNG13, GPR119, GRP, LEP, PAX6, PCSK1, SEC11A, SEC11C, SPCS1, SPCS2, SPCS3, TCF7L2